Pathway figure: Recent Advances in the Treatment of Pulmonary Arterial Hypertension Associated with Connective Tissue Diseases
Paper: Recent Advances in the Treatment of Pulmonary Arterial Hypertension Associated with Connective Tissue Diseases. Anna Smukowska-Gorynia, et al. Pharmaceuticals (Basel). 2023 Sep;16(9):1252. PMC10534675, F1
Possible Homo sapiens genes, matched automatically to the figure's text: CTD, PAH, BMPR2, 100187907

Caption: Patients with connective tissue diseases (CTD) may develop pulmonary hypertension (PH) belonging to different groups: (1) pulmonary arterial hypertension (PAH), (2) PH due to left heart disease, (3) PH secondary to lung disease and/or hypoxia (CTD patients mostly develop interstitial lung disease), and (4) chronic thromboembolic pulmonary hypertension (CTEPH), especially in the setting of antiphospholipid syndrome (APS). A specific treatment for PAH-CTD is currently available and recommended (solid arrows): prostacyclin derivative (treprostinil, epoprostenol, iloprost, selexipag), nitric oxide and natriuretic pathway: stimulators of soluble guanylate cyclase (sGC: riociguat) and phosphodiesterase-5 inhibitors (PDE5i: sildenafil, tadalafil) and endothelin receptor antagonists (ERA: bosentan, macitentan, ambrisentan). Two other pathways are under intensive investigation (dashed arrows): (1) affecting BMPR2: trapping the ligands of TGF-β and reducing the activity of ACTRIIA (sotatercept, KER-012) or inhibiting PDGFR (imatinib, seralutinib), (2) inhibiting the serotonin pathway by blocking the serotonin-producing enzyme tryptophan hydroxylase 1 (rodatristat ethyl).
